Organism: Homo sapiens
Source: miRTarBase
Content: experimentally tested microRNA to target interactions; genes are those of the organism named

Repressed targets with strong evidence (3):
- FHOD1 (formin homology 2 domain containing 1): Immunofluorescence, Luciferase reporter assay, qRT-PCR, Western blot (site CAGUAUU); PMID 22144583
- PPM1F (protein phosphatase, Mg2+/Mn2+ dependent 1F): Immunofluorescence, Luciferase reporter assay, qRT-PCR, Western blot (site CAGUAUU); PMID 22144583
- RECK (reversion inducing cysteine rich protein with kazal motifs): qRT-PCR, Western blot (site AAUACUG); PMID 24647918

microRNA: rno-miR-200c-3p
